Organism: Halalkalibacterium halodurans (strain ATCC BAA-125 / DSM 18197 / FERM 7344 / JCM 9153 / C-125) (Bacillus halodurans)

Member: Thiol-disulfide oxidoreductase ResA, gene resA (BH1577), UniProt Q9KCJ4
  Location: Cell membrane; Single-pass type II membrane protein
  Function: Thiol-disulfide oxidoreductase which is required in disulfide reduction during c-type cytochrome synthesis. May accept reducing equivalents from CcdA, leading to breakage of disulfide bonds in apocytochrome c; following this reduction heme can be covalently attached.
  Evidence for the pathway: by sequence model

Pathway: cytochrome c assembly (protein modification) in Halalkalibacterium halodurans (strain ATCC BAA-125 / DSM 18197 / FERM 7344 / JCM 9153 / C-125) (Bacillus halodurans).
